Relations of Homo sapiens GOLGA2P11 in Comparative Toxicogenomics Database, through Pathway Commons

GOLGA2P11 is affected by S-(1,2-dichlorovinyl)-L-cysteine [PMID 35811015]; lipopolysaccharide [PMID 35811015]; valproic acid [PMID 29154799].